# Ravidasvir
KEGG drug group DG03286

## Class
  Antiviral
  DG03198  Anti-HCV agent
  DG01999  HCV NS5A inhibitor

## Members
  D12744  Ravidasvir (USAN/INN)
  D12745  Ravidasvir hydrochloride (USAN)

## Comment
  ATC code: J05AP13
